chd2 (ZFIN:ZDB-GENE-050419-256)
GO-CAM causal activity model. Organism: Danio rerio.

Annotated activities:
- chd2 acts causally upstream of or within chordate embryonic development [mutant phenotype: PMID 24207121]
- chd2 acts causally upstream of or within locomotion [mutant phenotype: PMID 24207121]